Bae2017 - Mathematical analysis of circadian disruption and metabolic re-entrainment of hepatic gluconeogenesis (BioModels BIOMD0000001005)

Organism: Rattus norvegicus; Mus musculus
Publication: PMID 29351477
Annotated as: NCIT:C39030

The circadian rhythms influence the metabolic activity from molecular level to tissue, organ, and host level. Disruption of the circadian rhythms manifests to the host's health as metabolic syndromes, including obesity, diabetes, and elevated plasma glucose, eventually leading to cardiovascular diseases. Therefore, it is imperative to understand the mechanism behind the relationship between circadian rhythms and metabolism. To start answering this question, we propose a semimechanistic mathematical model to study the effect of circadian disruption on hepatic gluconeogenesis in humans. Our model takes the light-dark cycle and feeding-fasting cycle as two environmental inputs that entrain the metabolic activity in the liver. The model was validated by comparison with data from mice and rat experimental studies. Formal sensitivity and uncertainty analyses were conducted to elaborate on the driving forces for hepatic gluconeogenesis. Furthermore, simulating the impact of Clock gene knockout suggests that modification to the local pathways tied most closely to the feeding-fasting rhythms may be the most efficient way to restore the disrupted glucose metabolism in liver.

Compartments: HPA (size 1) ; Cell (size 1) BTO:0000575; Nucleus (size 1) GO:0005634

Species
- CRH: in HPA; initial 1; CHEBI:65311
- ACTH: in HPA; initial 1; CHEBI:3892
- F [HPA]: symbol F_HPA; initial 1; UniProt P08185 SERPINA6
- F [Cell]: symbol F_Cell; initial 1; UniProt P08185 SERPINA6
- PER/CRY_mRNA: symbol y1; in Cell; initial 1; Ensembl ENSG00000132326.12; Ensembl ENSG00000121671; Ensembl ENSG00000179094.16; Ensembl ENSG00000008405; Ensembl ENSG00000049246.14
- PER/CRY_mRNA_cytoplasm: symbol y2; in Cell; initial 1; UniProt O15534 PER1; UniProt Q16526 CRY1
- PER/CRY_mRNA_nucleus: symbol y3; in Nucleus; initial 1; UniProt O15534 PER1; UniProt Q16526 CRY1; GO:0005634
- BMAL1_mRNA: symbol y4; in Cell; initial 1; Ensembl ENSG00000133794
- BMAL1_mRNA_cytoplasm: symbol y5; in Cell; initial 1; UniProt O00327 BMAL1
- BMAL1_mRNA_nucleus: symbol y6; in Nucleus; initial 1; UniProt O00327 BMAL1; GO:0005634
- BMAL1/CLOCK_complex: symbol y7; in Nucleus; initial 1; UniProt O00327 BMAL1; UniProt O15516 CLOCK; GO:0005634
- NAD: in Cell; initial 1; CHEBI:15846
- NMN: in Cell; initial 1; CHEBI:50383
- NAM: in Cell; initial 1; CHEBI:17154
- EntF: in Cell; initial 1; NCIT:C52711
- SIRT1: in Cell; initial 1; UniProt Q96EB6 SIRT1
- BMAL1/CLOCK/SIRT1_complex: symbol y8; in Nucleus; initial 1; UniProt O15516 CLOCK; UniProt O00327 BMAL1; UniProt Q96EB6 SIRT1; GO:0005634
- NAMPT: in Cell; initial 1; UniProt P43490 NAMPT
- feed2: in HPA; initial 1; NCIT:C88198
- feed3: in HPA; initial 1; NCIT:C88198
- PGC1amRNA: in Cell; initial 1; Ensembl ENSG00000109819.9
- PGC1a: in Cell; initial 1; UniProt Q9UBK2 PPARGC1A
- PGC1aN: in Nucleus; initial 1; UniProt Q9UBK2 PPARGC1A; GO:0005634
- PGC1aNact: in Nucleus; initial 1; UniProt Q9UBK2 PPARGC1A; GO:0005634
- FOXO1: in Cell; initial 1; UniProt Q12778 FOXO1
- PckG6p: in Cell; initial 1; Ensembl ENSG00000131482; Ensembl ENSG00000124253
- Phpa: in HPA; initial 1; NCIT:C39129
- MR: in Cell; initial 1; UniProt P08235 NR3C2
- GR [Cell]: symbol GR_Cell; initial 1; UniProt P04150 NR3C1
- FGR [Cell]: symbol FGR_Cell; initial 1; UniProt P08185 SERPINA6; UniProt P04150 NR3C1
- FMR: in Cell; initial 1; UniProt P08235 NR3C2; UniProt P08185 SERPINA6
- FMRN: in Nucleus; initial 1; UniProt P08185 SERPINA6; UniProt P08235 NR3C2; GO:0005634
- FGRN [Nucleus]: symbol FGRN_Cell; initial 1; UniProt P08185 SERPINA6; UniProt P04150 NR3C1; GO:0005634
- P: in Cell; initial 1; NCIT:C39129
- mRNAP: in Cell; initial 1; NCIT:C39129
- mRNARP: in Cell; initial 1; NCIT:C39129
- Rp: in Cell; initial 1; NCIT:C39129
- PR: in Cell; initial 1; NCIT:C39129
- GR [HPA]: symbol GR_HPA; initial 1; UniProt P04150 NR3C1
- FGR [HPA]: symbol FGR_HPA; initial 1; UniProt P04150 NR3C1; UniProt P08185 SERPINA6
- FGRN [HPA]: symbol FGRN_HPA; initial 1; UniProt P04150 NR3C1; UniProt P08185 SERPINA6; GO:0005634

Reactions
1. CRH Production (production): (nothing) => CRH
   modifier: FGRN [HPA] (lowers the rate)
   rate = HPA * CRH_Production_1(FGRN_HPA, KP1, kp1)
   with KP1 = 1.0577, kp1 = 0.7965
2. ACTH Production (production): (nothing) => ACTH
   modifiers: CRH (raises the rate), FGRN [HPA] (lowers the rate), Phpa (raises the rate)
   rate = HPA * ACTH_Production__1__1(CRH, FGRN_HPA, KP1, Phpa, kfp, kp2)
   with KP1 = 1.0577, kfp = 0.15, kp2 = 0.6875
3. ACTH Degradation (degradation): ACTH => (nothing)
   rate = HPA * ACTH_Degradation_1(ACTH, Kd2, Vd2)
   with Kd2 = 0.3069, Vd2 = 0.5129
4. F(HPA) Production (production): (nothing) => F [HPA]
   modifiers: ACTH (raises the rate), EntF (raises the rate), Phpa (raises the rate)
   rate = FHPA_Production__1__1(ACTH, EntF, Phpa, kfp, kn, kp3)
   with kfp = 0.15, kn = 1.2, kp3 = 1.0302
5. F(HPA) Degradation (degradation): F [HPA] => (nothing)
   rate = HPA * FHPA_Degradation_1(F_HPA, Kd3, Vd3)
   with Kd3 = 0.4695, Vd3 = 0.3618
6. F (Cell) (production): (nothing) => F [Cell]
   modifiers: F [HPA], F [Cell]
   rate = F_Cell__1__1(F_Cell, F_HPA, tau)
   with tau = 0.25
7. PER/CRY mRNA Production 1 (transcription): (nothing) => PER/CRY_mRNA
   modifiers: BMAL1/CLOCK_complex (raises the rate), PER/CRY_mRNA_nucleus (lowers the rate), P (raises the rate)
   rate = PER_CRY_mRNA_Production_1__1__1(P, c, k1b, k1i, kf, p, v1b, y3, y7)
   with c = 0.1, k1b = 1, k1i = 0.56, kf = 0.12, p = 8, v1b = 9
8. PER/CRY mRNA Production 2 (transcription): (nothing) => PER/CRY_mRNA
   modifiers: BMAL1/CLOCK_complex (lowers the rate), FGRN [Nucleus] (raises the rate)
   rate = PER_CRY_mRNA_Production_2__1__1(FGRN_Cell, kc, y7)
   with kc = 9e-06
9. PER/CRY mRNA Degradation (degradation): PER/CRY_mRNA => (nothing)
   rate = Cell * k1 * y1
   with k1 = 0.12
10. PER/CRY Cell Translation (translation): (nothing) => PER/CRY_mRNA_cytoplasm
   modifier: PER/CRY_mRNA (raises the rate)
   rate = Cell * PER_CRY_Protein_Translation_1(k2b, q, y1)
   with k2b = 0.3, q = 2
11. PER/CRY Cell Degradation (degradation): PER/CRY_mRNA_cytoplasm => (nothing)
   rate = Cell * k1 * y2
   with k1 = 0.05
12. PER/CRY (Cell to Nucleus) (transport): PER/CRY_mRNA_cytoplasm => PER/CRY_mRNA_nucleus
   rate = k1 * y2
   with k1 = 0.24
13. PER/CRY (Nucleus to Cytoplasm) (transport): PER/CRY_mRNA_nucleus => PER/CRY_mRNA_cytoplasm
   rate = k1 * y3
   with k1 = 0.02
14. PER/CRY Nucleus Degradation (degradation): PER/CRY_mRNA_nucleus => (nothing)
   modifier: SIRT1 (raises the rate)
   rate = PER_CRY_Nuclear_degradation_1(SIRT1, k3d, y3)
   with k3d = 0.02
15. Bmal mRNA Production (transcription): (nothing) => BMAL1_mRNA
   modifiers: PER/CRY_mRNA_nucleus (raises the rate), PGC1aNact (raises the rate)
   rate = Bmal_mRNA_Transcription_1(PGC1aNact, k4b, kg13, r, v4b, y3)
   with k4b = 2.16, kg13 = 0.3, r = 3, v4b = 0.72
16. Bmal mRNA Degradation (degradation): BMAL1_mRNA => (nothing)
   rate = Cell * k1 * y4
   with k1 = 0.75
17. Bmal Protein Translation (translation): (nothing) => BMAL1_mRNA_cytoplasm
   modifier: BMAL1_mRNA (raises the rate)
   rate = Cell * Bmal_Protein_Translation_0(k5b, y4)
   with k5b = 0.24
18. Bmal Translocation (transport): BMAL1_mRNA_cytoplasm <=> BMAL1_mRNA_nucleus
   rate = k1 * y5 - k2 * y6
   with k1 = 0.45, k2 = 0.06
19. Bmal Clock Association: BMAL1_mRNA_nucleus => BMAL1/CLOCK_complex
   rate = Nucleus * k1 * y6
   with k1 = 1
20. Bmal Clock Dissociation: BMAL1/CLOCK_complex => BMAL1_mRNA_nucleus
   rate = Nucleus * k1 * y7
   with k1 = 0.1
21. Bmal Cell Degradation (degradation): BMAL1_mRNA_cytoplasm => (nothing)
   rate = Cell * k1 * y5
   with k1 = 0.06
22. Bmal Nucleus Degradation (degradation): BMAL1_mRNA_nucleus => (nothing)
   rate = Nucleus * k1 * y6
   with k1 = 0.12
23. Bmal Clock Degradation (degradation): BMAL1/CLOCK_complex => (nothing)
   rate = Nucleus * k1 * y7
   with k1 = 0.5
24. CRH Degradation (degradation): CRH => (nothing)
   rate = HPA * CRH_Degradation_1(CRH, Kd1, L, Vd1)
   with Kd1 = 1.9627, Vd1 = 0.5084
25. NAD Production (production): (nothing) => NAD
   modifier: NAD
   rate = Cell * NAD_Production_1_1(KM1, NAD, km1, nad)
   with KM1 = 2, km1 = 5, nad = 1
26. NMN to NAD (conversion): NMN => NAD
   modifier: NMN
   rate = Cell * NMN_to_NAD_1(KM2, NMN, km2)
   with KM2 = 1, km2 = 40
27. NAD Inhibition (inhibition): NAD => (nothing)
   modifiers: feed3 (raises the rate), NAD
   rate = NAD_degradation_1(KM3, NAD, feed3, km3)
   with KM3 = 1, km3 = 5
28. NAD to NAM (conversion): NAD => NAM
   rate = Cell * NAD_to_NAM_1(KM4, NAD, km4)
   with KM4 = 20, km4 = 20
29. NAM to NMN (conversion): NAM => NMN
   modifier: NAMPT (raises the rate)
   rate = Cell * NAM_to_NMN_1(KM5, NAM, NAMPT, km5)
   with KM5 = 5, km5 = 40
30. EntF Production (production): (nothing) => EntF
   modifier: NAD (raises the rate)
   rate = Cell * EntF_Production_1(KM11, NAD, km11)
   with KM11 = 2, km11 = 5
31. EntF Degradation (degradation): EntF => (nothing)
   rate = Cell * k1 * EntF
   with k1 = 1
32. SIRT1 Prod (production): (nothing) => SIRT1
   modifiers: NAD (raises the rate), SIRT1
   rate = Cell * SIRT1_Production_1(KM6, NAD, SIRT1, km6, sirt)
   with KM6 = 1, km6 = 5, sirt = 5
33. SIRT1 Degradation (degradation): SIRT1 => (nothing)
   rate = Cell * SIRT1_Inhibition_1(KM7, SIRT1, km7)
   with KM7 = 1, km7 = 2
34. Bmal/Clock - Sirt1 Association: BMAL1/CLOCK_complex + SIRT1 <=> BMAL1/CLOCK/SIRT1_complex
   rate = k1 * y7 * SIRT1 - k2 * y8
   with k1 = 10, k2 = 20
35. Bmal/Clock - Sirt1 Degradation (degradation): BMAL1/CLOCK/SIRT1_complex => (nothing)
   rate = Nucleus * k1 * y8
   with k1 = 0.1
36. NAMPT Production (production): (nothing) => NAMPT
   modifier: BMAL1/CLOCK/SIRT1_complex (raises the rate)
   rate = NAMPT_Production_0(km10a, y8)
   with km10a = 2
37. NAMPT Degradation (degradation): NAMPT => (nothing)
   rate = Cell * k1 * NAMPT
   with k1 = 2
38. Feed 2 (production): (nothing) => feed2
   modifier: feed2
   rate = HPA * Feed2_1(Feed, Tf, feed2)
   with Tf = 3
39. Feed 3 (production): (nothing) => feed3
   modifiers: feed3, feed2
   rate = HPA * Feed3_1(Tf, feed2, feed3)
   with Tf = 3
40. PGC1a mRNA Production (transcription): (nothing) => PGC1amRNA
   modifier: FOXO1 (raises the rate)
   rate = Cell * PGC1a___mRNA_Production_1(FOXO1, kg1)
   with kg1 = 0.002
41. PGC1a mRNA Degradation (degradation): PGC1amRNA => (nothing)
   rate = Cell * k1 * PGC1amRNA
   with k1 = 0.2
42. PGC1a Protein Degradation (degradation): PGC1a => (nothing)
   rate = Cell * k1 * PGC1a
   with k1 = 3
43. PGC1a Cell to Nucleus (transport): PGC1a => PGC1aN
   rate = k1 * PGC1a
   with k1 = 2
44. PGC1a Nucleus to Cell (transport): PGC1aN => PGC1a
   rate = k1 * PGC1aN
   with k1 = 0.2
45. PGC1aNactive to PGC1aN (conversion): PGC1aNact => PGC1aN
   rate = Nucleus * k1 * PGC1aNact
   with k1 = 0.5
46. PGC1aN to PGC1aNactive (conversion): PGC1aN => (nothing)
   modifiers: PGC1aNact (raises the rate), SIRT1 (raises the rate)
   rate = PGC1aN_to_PGC1aNactive_1(PGC1aNact, SIRT1, kg5)
   with kg5 = 0.1
47. PGCNactive Degradation (degradation): PGC1aNact => (nothing)
   rate = Nucleus * k1 * PGC1aNact
   with k1 = 0.8
48. FOXO1 Production (production): (nothing) => FOXO1
   modifier: PGC1aNact (raises the rate)
   rate = FOXO1_Production_1(PGC1aNact, kg9)
   with kg9 = 3
49. FOXO1 Degradation (degradation): FOXO1 => (nothing)
   rate = Cell * k1 * FOXO1
   with k1 = 5
50. Pck1/G6pc Degradation (degradation): PckG6p => (nothing)
   rate = Cell * k1 * PckG6p
   with k1 = 3
51. PGC1a Translation (translation): (nothing) => PGC1a
   modifier: PGC1amRNA (raises the rate)
   rate = Cell * Bmal_Protein_Translation_1(PGC1amRNA, k5b)
   with k5b = 3
52. PGC1aNactivation (conversion): (nothing) => PGC1aNact
   modifiers: PGC1aN (raises the rate), SIRT1 (raises the rate)
   rate = PGC1aNact_to_PGC1aN_1(PGC1aN, SIRT1, kg5)
   with kg5 = 0.1
53. Phpa (production): (nothing) => Phpa
   modifiers: P, Phpa
   rate = Phpa_Production_1(P, Phpa, Tf)
   with Tf = 0.25
54. MR Production: (nothing) => MR
   modifiers: F [Cell] (raises the rate), MR
   rate = Cell * MR_Production_1(F_Cell, KMR, Kfmr, MR, MRt, kfmr, kmr)
   with KMR = 0.21, Kfmr = 0.5, MRt = 1.45, kfmr = 1.011, kmr = 0.34
55. GR Production: (nothing) => GR [Cell]
   modifiers: F [Cell] (raises the rate), GR [Cell]
   rate = Cell * GR_Production_1(F_Cell, GR_Cell, GRt, KGR, Kfgr, kfgr, kgr)
   with GRt = 1.81, KGR = 0.74, Kfgr = 30, kfgr = 15, kgr = 1.18
56. MR Degradation (degradation): MR => (nothing)
   rate = Cell * MR_Degradation_1(KMRdeg, MR, kmrgeg)
   with KMRdeg = 1.65, kmrgeg = 0.7
57. GR Degradation (degradation): GR [Cell] => (nothing)
   rate = Cell * GR_Degradation_1(GR_Cell, KGRdeg, kgrgeg)
   with KGRdeg = 1.05, kgrgeg = 1.52
58. F-MR Binding: MR => FMR
   modifier: F [Cell] (raises the rate)
   rate = Cell * Rate_Law_for_F_MR_Binding_1(F_Cell, MR, kb)
   with kb = 3.29
59. F-GR Binding: GR [Cell] <=> FGR [Cell]
   modifier: F [Cell] (raises the rate)
   rate = Cell * Rate_Law_for_F_MR_Binding_2(F_Cell, GR_Cell, kb)
   with kb = 3.29
60. FMR Translocation (transport): FMR => FMRN
   rate = k1 * FMR
   with k1 = 1
61. FGR Translocation (transport): FGR [Cell] => FGRN [Nucleus]
   rate = k1 * FGR_Cell
   with k1 = 1
62. FMRN Recycling (transport): FMRN => MR
   rate = k1 * FMRN
   with k1 = 1
63. FGRN Recycling (transport): FGRN [Nucleus] => GR [Cell]
   rate = k1 * FGRN_Cell
   with k1 = 1
64. P cyt mRNA Production (transcription): (nothing) => mRNAP
   modifiers: FGRN [Nucleus] (lowers the rate), BMAL1_mRNA_nucleus (lowers the rate), PR (raises the rate)
   rate = P_cytokine_mRNA_Production_1(FGRN_Cell, Kfr, Kpc, PR, kfr, kmrnap, kpc, y6)
   with Kfr = 0.5, Kpc = 25, kfr = 0.8, kmrnap = 0.61, kpc = 0.3
65. P cyt mRNA Degradation (degradation): mRNAP => (nothing)
   rate = Cell * k1 * mRNAP
   with k1 = 0.19
66. P cyt Translation (translation): (nothing) => P
   modifier: mRNAP (raises the rate)
   rate = Cell * Bmal_Protein_Translation_2(k5b, mRNAP)
   with k5b = 0.29
67. P cyt Degradation (degradation): P => (nothing)
   rate = Cell * k1 * P
   with k1 = 1.06
68. P cyt Receptor mRNA Production (transcription): (nothing) => mRNARP
   modifier: FMRN (lowers the rate)
   rate = P_Receptor_production_1(FMRN, Kfr, kfr, kmrnaRp)
   with Kfr = 0.5, kfr = 0.8, kmrnaRp = 0.61
69. P cyt Receptor mRNA Degradation (degradation): mRNARP => (nothing)
   rate = Cell * k1 * mRNARP
   with k1 = 0.19
70. P cyt Receptor Translation (translation): (nothing) => Rp
   modifier: mRNARP (raises the rate)
   rate = Cell * Bmal_Protein_Translation_3(k5b, mRNARP)
   with k5b = 1.11
71. P cyt Receptor Degradation (degradation): Rp => (nothing)
   rate = Cell * k1 * Rp
   with k1 = 0.26
72. P-R Binding: Rp => PR
   modifier: P (raises the rate)
   rate = Cell * Rate_Law_for_F_MR_Binding_3(P, Rp, kb)
   with kb = 0.14
73. GR Degradation_copy (degradation): GR [HPA] => (nothing)
   rate = HPA * GR_Degradation_2(GR_HPA, KGRdeg, kgrgeg)
   with KGRdeg = 1.05, kgrgeg = 1.52
74. GR Production_copy: (nothing) => GR [HPA]
   modifiers: F [HPA] (raises the rate), GR [HPA]
   rate = HPA * GR_Production_2(F_HPA, GR_HPA, GRt, KGR, Kfgr, kfgr, kgr)
   with GRt = 1.81, KGR = 0.74, Kfgr = 30, kfgr = 15, kgr = 1.18
75. F-GR Binding_copy: GR [HPA] <=> FGR [HPA]
   modifier: F [HPA] (raises the rate)
   rate = HPA * Rate_Law_for_F_MR_Binding_4(F_HPA, GR_HPA, kb)
   with kb = 3.29
76. FGR Translocation_copy (transport): FGR [HPA] => FGRN [HPA]
   rate = HPA * k1 * FGR_HPA
   with k1 = 1
77. FGRN Recycling_copy (transport): FGRN [HPA] => GR [HPA]
   rate = HPA * k1 * FGRN_HPA
   with k1 = 1
78. PR Degradation (degradation): PR => (nothing)
   rate = Cell * k1 * PR
   with k1 = 1.3
79. PckG6p Production (production): (nothing) => PckG6p
   modifiers: FOXO1 (raises the rate), FGRN [Nucleus] (raises the rate), PER/CRY_mRNA_nucleus (lowers the rate)
   rate = PckG6P_Production_1(FGRN_Cell, FOXO1, kg11, kg7, s, y3)
   with kg11 = 70, kg7 = 1, s = 8

Rules and equations
- L = {1 if {time - 24 * ceiling(time / 24) if time < 0 xor 24 < 0; otherwise time - 24 * floor(time / 24)} >= 6 and {time - 24 * ceiling(time / 24) if time < 0 xor 24 < 0; otherwise time - 24 * floor(time / 24)} <= 18; otherwise 0}
- Feed = {1 if {time - 24 * ceiling(time / 24) if time < 0 xor 24 < 0; otherwise time - 24 * floor(time / 24)} >= 6 and {time - 24 * ceiling(time / 24) if time < 0 xor 24 < 0; otherwise time - 24 * floor(time / 24)} <= 18; otherwise 0}

Functions
- NAMPT_Production_0(km10a, y8) = km10a * y8
- Bmal_Protein_Translation_0(k5b, y4) = k5b * y4
- ACTH_Production__1__1(CRH, FGRN_HPA, KP1, Phpa, kfp, kp2) = kp2 * CRH * (1 + kfp * Phpa) / (KP1 + FGRN_HPA)
- FHPA_Production__1__1(ACTH, EntF, Phpa, kfp, kn, kp3) = kp3 * ACTH * kn * (1 + EntF / (1 + EntF)) * (1 + kfp * Phpa)
- ACTH_Degradation_1(ACTH, Kd2, Vd2) = Vd2 * ACTH / (Kd2 + ACTH)
- FHPA_Degradation_1(F_HPA, Kd3, Vd3) = Vd3 * F_HPA / (Kd3 + F_HPA)
- F_Cell__1__1(F_Cell, F_HPA, tau) = 1 / tau * (F_HPA - F_Cell)
- CRH_Production_1(FGRN_HPA, KP1, kp1) = kp1 / (KP1 + FGRN_HPA)
- PER_CRY_mRNA_Production_1__1__1(P, c, k1b, k1i, kf, p, v1b, y3, y7) = v1b * (y7 + c) / (k1b * (1 + (y3 / k1i)^p)) * (1 + kf * P)
- MR_Degradation_1(KMRdeg, MR, kmrgeg) = kmrgeg * MR / (KMRdeg + MR)
- PGC1a___mRNA_Production_1(FOXO1, kg1) = kg1 * (1 + FOXO1)
- FOXO1_Production_1(PGC1aNact, kg9) = kg9 * PGC1aNact
- PER_CRY_Nuclear_degradation_1(SIRT1, k3d, y3) = k3d * y3 * (1 + SIRT1)
- Bmal_mRNA_Transcription_1(PGC1aNact, k4b, kg13, r, v4b, y3) = v4b * y3^r / (k4b^r + y3^r) * (1 + kg13 * PGC1aNact)
- PER_CRY_mRNA_Production_2__1__1(FGRN_Cell, kc, y7) = kc * FGRN_Cell / y7
- PER_CRY_Protein_Translation_1(k2b, q, y1) = k2b * y1^q
- NAD_to_NAM_1(KM4, NAD, km4) = km4 * NAD / (KM4 + NAD)
- NMN_to_NAD_1(KM2, NMN, km2) = km2 * NMN / (KM2 + NMN)
- SIRT1_Inhibition_1(KM7, SIRT1, km7) = km7 * SIRT1 / (KM7 + SIRT1)
- Bmal_Protein_Translation_1(PGC1amRNA, k5b) = k5b * PGC1amRNA
- MR_Production_1(F_Cell, KMR, Kfmr, MR, MRt, kfmr, kmr) = kmr * (1 + kfmr * F_Cell / (Kfmr + F_Cell)) * (MRt - MR) / (KMR + MRt - MR)
- GR_Degradation_2(GR_HPA, KGRdeg, kgrgeg) = kgrgeg * GR_HPA / (KGRdeg + GR_HPA)
- Feed2_1(Feed, Tf, feed2) = 1 / Tf * (Feed - feed2)
- EntF_Production_1(KM11, NAD, km11) = km11 * NAD / (KM11 + NAD)
- Feed3_1(Tf, feed2, feed3) = 1 / Tf * (feed2 - feed3)
- NAD_degradation_1(KM3, NAD, feed3, km3) = km3 * feed3 * NAD / (KM3 + NAD)
- SIRT1_Production_1(KM6, NAD, SIRT1, km6, sirt) = km6 * NAD * (sirt - SIRT1) / (KM6 + sirt - SIRT1)
- PGC1aN_to_PGC1aNactive_1(PGC1aNact, SIRT1, kg5) = kg5 * PGC1aNact * SIRT1
- PGC1aNact_to_PGC1aN_1(PGC1aN, SIRT1, kg5) = kg5 * PGC1aN * (1 + SIRT1)
- NAD_Production_1_1(KM1, NAD, km1, nad) = km1 * (nad - NAD) / (KM1 + nad - NAD)
- NAM_to_NMN_1(KM5, NAM, NAMPT, km5) = km5 * NAMPT * NAM / (KM5 + NAM)
- Phpa_Production_1(P, Phpa, Tf) = 1 / Tf * (P - Phpa)
- CRH_Degradation_1(CRH, Kd1, L, Vd1) = Vd1 * CRH * (1 + L / (1 + L)) / (Kd1 + CRH)
- GR_Production_1(F_Cell, GR_Cell, GRt, KGR, Kfgr, kfgr, kgr) = kgr * (1 + kfgr * F_Cell / (Kfgr + F_Cell)) * (GRt - GR_Cell) / (KGR + GRt - GR_Cell)
- Rate_Law_for_F_MR_Binding_1(F_Cell, MR, kb) = kb * MR * F_Cell
- P_cytokine_mRNA_Production_1(FGRN_Cell, Kfr, Kpc, PR, kfr, kmrnap, kpc, y6) = kmrnap * (1 - kfr * FGRN_Cell / (Kfr + FGRN_Cell)) * (1 - kpc * y6 / (Kpc + y6)) * (1 + PR)
- Bmal_Protein_Translation_3(k5b, mRNARP) = k5b * mRNARP
- GR_Production_2(F_HPA, GR_HPA, GRt, KGR, Kfgr, kfgr, kgr) = kgr * (1 + kfgr * F_HPA / (Kfgr + F_HPA)) * (GRt - GR_HPA) / (KGR + GRt - GR_HPA)
- Rate_Law_for_F_MR_Binding_3(P, Rp, kb) = kb * Rp * P
- PckG6P_Production_1(FGRN_Cell, FOXO1, kg11, kg7, s, y3) = kg11 * FOXO1 * FGRN_Cell * 1 / (1 + (y3 / kg7)^s)
- GR_Degradation_1(GR_Cell, KGRdeg, kgrgeg) = kgrgeg * GR_Cell / (KGRdeg + GR_Cell)
- Bmal_Protein_Translation_2(k5b, mRNAP) = k5b * mRNAP
- P_Receptor_production_1(FMRN, Kfr, kfr, kmrnaRp) = kmrnaRp * (1 - kfr * FMRN / (Kfr + FMRN))
- Rate_Law_for_F_MR_Binding_2(F_Cell, GR_Cell, kb) = kb * GR_Cell * F_Cell
- Rate_Law_for_F_MR_Binding_4(F_HPA, GR_HPA, kb) = kb * GR_HPA * F_HPA